Organism: Homo sapiens
Source: UniProt family, subfamily

Members (4):
- IRAK1, IRAK2, IRAK3, IRAK4

Category: Pelle